Pathway figure: Leukemic Stem Cells: From Leukemic Niche Biology to Treatment Opportunities
Paper: Leukemic Stem Cells: From Leukemic Niche Biology to Treatment Opportunities. Tony Marchand, et al. Front Immunol. 2021;12:775128. PMC8554324, F1
Automatic matches of the figure's words to Homo sapiens gene names (unchecked): CXCL12, CD44, CD36, MSC
Automatic matches of the figure's words to Mus musculus gene names (unchecked): Il1, Cxcl12, Cd44, Mv, fa, Cd36, Msc

Caption: Remodeling of the healthy niche into a permissive leukemic niche. Neuropathy: Leukemic progression is associated with sympathetic neuropathy. Loss of β2-adrenergic signaling directly promotes leukemic progression and triggers the expansion of MSCs primed for osteoblastic differentiation but with a defect in terminal maturation leading to a reduction in mineralized trabecular bone. Mesenchymal stem cells: In leukemia, MSCs are dysfunctional expressing lower levels of key healthy HSC niche factors such as Scf and Cxcl12 impairing healthy hematopoiesis. LSCs express high levels of the CXCL12 receptor CXCR4 and other adhesion molecules such as CD44 and VLA-4 to usurp the adhesion mechanisms of healthy HSCs. MSC also contribute to LSC survival by the production of microvesicules and via mitochondria transfer, providing energy support. Alteration of the vascular niche: The expression of VEGF in the leukemic niche induces an increase in vascular density and the production of NO by endothelial cells increases vascular leakiness contributing to hypoxia. In leukemia, endosteal blood vessels are more disrupted than the central bone marrow ones. Adipocytes: Leukemic cells support their own metabolism and survival by stimulating lipolysis which fuels fatty acid oxidation in chemotherapy resistant LSCs expressing the fatty acid transporter CD36. Inflammatory niche: Activation of Notch signaling in osteolineage cells leads to the activation of the NF-κB pathway in leukemic cells supporting their survival and proliferation. An autocrine secretion of pro-inflammatory molecules like IL-1 and TNF-α also activates the NF-κB pathway. HSC, hematopoietic cells; SCF, stem cell factor; FA, fatty acid; LSC, leukemic stem cell; MSC, mesenchymal stem cell; MV, microvesicule; NO, nitric oxide; ECM, extracellular matrix.
